Reaction: L-Lysine <-> CO2 + Cadaverine (SABIO-RK)

Aquifex aeolicus: lysine decarboxylase (EC 4.1.1.18), speC (O66940). Source: Phylogenetic diversity and the structural basis of substrate specificity in the beta/alpha- barrel fold basic amino acid decarboxylases (PMID 17626020).
  L-Lysine => CO2 + Cadaverine; cofactor Pyridoxal phosphate; rate law Michaelis-Menten; recombinant; pH 7, 63 °C; concentration(Pyridoxal phosphate) 0.00025 M, kcat/Km(L-Lysine) 3.3 M^-1 s^-1, kcat 0.05 ± 0.003 s^-1, Km(L-Lysine) 0.015 ± 0.003 M
Arabidopsis thaliana: adenosylmethionine decarboxylase (EC 4.1.1.50).
  L-Lysine => Cadaverine + CO2; recombinant; pH 7, 37 °C; kcat 1.633 ± 0.02333 s^-1, Vmax 5.883e-05 ± 8.333e-06 M s^-1 g^-1, kcat/Km(L-Lysine) 1067 ± 233.3 M^-1 s^-1, concentration(L-Lysine) 5e-05 to 0.005 M, Km(L-Lysine) 0.001518 ± 0.00042 M
Bartonella henselae: lysine decarboxylase (EC 4.1.1.18), BH12730 (A0A0R4J8C9). Source: Phylogenetic diversity and the structural basis of substrate specificity in the beta/alpha- barrel fold basic amino acid decarboxylases (PMID 17626020).
  L-Lysine => CO2 + Cadaverine; cofactor Pyridoxal phosphate; rate law Michaelis-Menten; recombinant; pH 8, 37 °C; kcat 0.3 ± 0.01 s^-1, concentration(Pyridoxal phosphate) 5e-05 M, Km(L-Lysine) 0.009 ± 0.0008 M, kcat/Km(L-Lysine) 33 M^-1 s^-1
Giardia lamblia: lysine decarboxylase (EC 4.1.1.18), GL50803_0094582 (A8BFD3). Source: Phylogenetic diversity and the structural basis of substrate specificity in the beta/alpha- barrel fold basic amino acid decarboxylases (PMID 17626020).
  L-Lysine => Cadaverine + CO2; cofactor Pyridoxal phosphate; rate law Michaelis-Menten; recombinant; pH 8, 37 °C; concentration(Pyridoxal phosphate) 5e-05 M, kcat/Km(L-Lysine) 150 M^-1 s^-1, kcat 0.93 ± 0.08 s^-1, Km(L-Lysine) 0.0064 ± 0.0013 M
Glycine max: lysine decarboxylase (EC 4.1.1.18). Source: Purification and characterization of monomeric lysine decarboxylase from soybean (Glycine max) axes (PMID 9633596).
  L-Lysine => Cadaverine + CO2; tissue stem; rate law Michaelis-Menten; pH 7.5, 37 °C; concentration(L-Lysine) 0 to 0.01 M, Km(L-Lysine) 0.00171 M
  L-Lysine => CO2 + Cadaverine; tissue stem; inhibited by Cl-; rate law Competitive inhibition; pH 7.5, 37 °C; concentration(L-Lysine) 2e-05 to 0.0001 M, concentration(Cl-) 0 to 0.002 M, concentration(unknown compound) 0.002 mg/ml, Ki(Cl-) 0.00146 M
Leishmania donovani: ornithine decarboxylase (EC 4.1.1.17), P27116. Source: Acidic residues important for substrate binding and cofactor reactivity in eukaryotic ornithine decarboxylase identified by alanine scanning mutagenesis (PMID 7744828).
  L-Lysine => CO2 + Cadaverine; cofactor Pyridoxal phosphate; rate law Michaelis-Menten; recombinant; pH 8, 37 °C; Km(L-Lysine) 0.018 ± 0.0026 M, kcat 0.31 ± 0.02 s^-1, kcat/Km(L-Lysine) 18 ± 3 M^-1 s^-1, concentration(L-Lysine) 5e-05 to 0.5 M, concentration(Pyridoxal phosphate) 2e-05 M
Lupinus polyphyllus: lysine decarboxylase (EC 4.1.1.18). Source: A chloroplast-localized lysine decarboxylase of Lupinus polyphyllus: the first enzyme in the biosynthetic pathway of quinolizidine alkaloids (PMID 7389917).
  L-Lysine => Cadaverine + CO2; tissue leaf; rate law Michaelis-Menten; pH 8, 37 °C; concentration(unknown compound) 0.25 mg/ml, Km(L-Lysine) 0.00076 M, concentration(L-Lysine) 0.0001 to 0.002 M
  L-Lysine => CO2 + Cadaverine; tissue leaf; activated by Fe2+
Methanosarcina mazei: lysine decarboxylase (EC 4.1.1.18), MM_3185 (Q8PS97). Source: Phylogenetic diversity and the structural basis of substrate specificity in the beta/alpha- barrel fold basic amino acid decarboxylases (PMID 17626020).
  L-Lysine => CO2 + Cadaverine; cofactor Pyridoxal phosphate; rate law Michaelis-Menten; recombinant; pH 8, 37 °C; kcat/Km(L-Lysine) 26 M^-1 s^-1, kcat 0.24 ± 0.01 s^-1, concentration(Pyridoxal phosphate) 5e-05 M, Km(L-Lysine) 0.0091 ± 0.0009 M
Mus musculus: ornithine decarboxylase (EC 4.1.1.17), Odc1 (P00860). Source: Acidic residues important for substrate binding and cofactor reactivity in eukaryotic ornithine decarboxylase identified by alanine scanning mutagenesis (PMID 7744828).
  L-Lysine => CO2 + Cadaverine; cofactor Pyridoxal phosphate; rate law Michaelis-Menten; recombinant; pH 8, 37 °C; kcat 1.8 ± 0.03 s^-1, Km(L-Lysine) 0.0052 ± 0.0005 M, kcat/Km(L-Lysine) 350 ± 34 M^-1 s^-1, concentration(Pyridoxal phosphate) 2e-05 M, concentration(L-Lysine) 5e-05 to 0.5 M
Nicotiana glutinosa: ornithine decarboxylase (EC 4.1.1.17), ODC (Q9FPK5). Source: Identification of essential active-site residues in ornithine decarboxylase of Nicotiana glutinosa decarboxylating both L-ornithine and L-lysine (PMID 11736657).
  L-Lysine => CO2 + Cadaverine; cofactor Pyridoxal phosphate; recombinant; pH 6.8, 37 °C; concentration(Pyridoxal phosphate) 0.001 M, Km(L-Lysine) 0.001592 ± 0.00012 M, kcat 0.236 ± 0.1 s^-1, Vmax 2.533e-09 ± 1.667e-10 mol s^-1 g^-1, kcat/Km(L-Lysine) 148 M^-1 s^-1, concentration(L-Lysine) 0.0005 to 0.01 M
  L-Lysine => Cadaverine + CO2; cofactor Pyridoxal phosphate
  L-Lysine => CO2 + Cadaverine; cofactor Pyridoxal phosphate
Nitrosomonas europaea: lysine decarboxylase (EC 4.1.1.18), speC (Q82VZ0). Source: Phylogenetic diversity and the structural basis of substrate specificity in the beta/alpha- barrel fold basic amino acid decarboxylases (PMID 17626020).
  L-Lysine => CO2 + Cadaverine; cofactor Pyridoxal phosphate; rate law Michaelis-Menten; recombinant; pH 8, 37 °C; kcat 0.22 ± 0.01 s^-1, concentration(Pyridoxal phosphate) 5e-05 M, kcat/Km(L-Lysine) 12 M^-1 s^-1, Km(L-Lysine) 0.018 ± 0.0034 M
Paramecium bursaria chlorella virus 1: arginine decarboxylase (EC 4.1.1.19), A207R (Q84527). Source: Paramecium bursaria chlorella virus-1 encodes an unusual arginine decarboxylase that is a close homolog of eukaryotic ornithine decarboxylases (PMID 15190062).
  L-Lysine => CO2 + Cadaverine; rate law Michaelis-Menten; recombinant; pH 8, 37 °C; concentration(L-Lysine) 0 to 0.05 M, Km(L-Lysine) 0.115 ± 0.027 M, kcat 0.45 ± 0.08 s^-1
Pseudomonas aeruginosa: lysine decarboxylase (EC 4.1.1.18), speC (Q9HVQ3). Source: Phylogenetic diversity and the structural basis of substrate specificity in the beta/alpha- barrel fold basic amino acid decarboxylases (PMID 17626020).
  L-Lysine => CO2 + Cadaverine; cofactor Pyridoxal phosphate; rate law Michaelis-Menten; recombinant; pH 8, 37 °C; kcat/Km(L-Lysine) 25 M^-1 s^-1, kcat 0.21 ± 0.01 s^-1, Km(L-Lysine) 0.0085 ± 0.0007 M, concentration(Pyridoxal phosphate) 5e-05 M
Selenomonas ruminantium: lysine decarboxylase (EC 4.1.1.18), ldc (O50657). Source: Novel characteristics of Selenomonas ruminantium lysine decarboxylase capable of decarboxylating both L-lysine and L-ornithine (PMID 10427692).
  L-Lysine => Cadaverine + CO2; cofactor Pyridoxal phosphate; rate law Michaelis-Menten; pH 6, 40 °C; Vmax 0.000245 mol s^-1 g^-1, Km(L-Lysine) 0.00063 M, kcat/Km(L-Lysine) 1.7e+04 M^-1 s^-1, concentration(Pyridoxal phosphate) 5e-05 M, concentration(L-Lysine) 0.000125 to 0.002 M, kcat 10.6 s^-1
  L-Lysine => Cadaverine + CO2; inhibited by alpha-Difluoromethyllysine; cofactor Pyridoxal phosphate; rate law Competitive inhibition; pH 6, 40 °C; concentration(L-Lysine) 0.000125 to 0.002 M, concentration(Pyridoxal phosphate) 5e-05 M, Ki(alpha-Difluoromethyllysine) 1.75e-05 M, concentration(alpha-Difluoromethyllysine) 0 to 2e-05 M
  L-Lysine => Cadaverine + CO2; inhibited by Eflornithine; cofactor Pyridoxal phosphate; rate law Competitive inhibition; pH 6, 40 °C; concentration(Pyridoxal phosphate) 5e-05 M, concentration(Eflornithine) 0 to 1e-05 M, Ki(Eflornithine) 5.25e-06 M, concentration(L-Lysine) 0.000125 to 0.002 M
Thermotoga maritima: lysine decarboxylase (EC 4.1.1.18), TM_1873 (Q9X2I6). Source: Phylogenetic diversity and the structural basis of substrate specificity in the beta/alpha- barrel fold basic amino acid decarboxylases (PMID 17626020).
  L-Lysine => Cadaverine + CO2; cofactor Pyridoxal phosphate; rate law Michaelis-Menten; recombinant; pH 8.2, 63 °C; kcat/Km(L-Lysine) 160 M^-1 s^-1, Km(L-Lysine) 0.0093 ± 0.0016 M, kcat 1.5 ± 0.1 s^-1, concentration(Pyridoxal phosphate) 0.00025 M
Trypanosoma brucei: ornithine decarboxylase (EC 4.1.1.17), P07805. Source: Acidic residues important for substrate binding and cofactor reactivity in eukaryotic ornithine decarboxylase identified by alanine scanning mutagenesis (PMID 7744828).
  L-Lysine => Cadaverine + CO2; cofactor Pyridoxal phosphate; rate law Michaelis-Menten; recombinant; pH 8, 37 °C; Km(L-Lysine) 0.021 ± 0.0022 M, concentration(Pyridoxal phosphate) 2e-05 M, kcat 2.2 ± 0.05 s^-1, kcat/Km(L-Lysine) 100 ± 12 M^-1 s^-1, concentration(L-Lysine) 5e-05 to 0.5 M
Vibrio vulnificus: lysine decarboxylase (EC 4.1.1.18), A0A3Q0KZG4. Source: Phylogenetic diversity and the structural basis of substrate specificity in the beta/alpha- barrel fold basic amino acid decarboxylases (PMID 17626020).
  L-Lysine => Cadaverine + CO2; cofactor Pyridoxal phosphate; rate law Michaelis-Menten; recombinant; pH 8, 37 °C; kcat/Km(L-Lysine) 4100 M^-1 s^-1, concentration(Pyridoxal phosphate) 5e-05 M, kcat 24 ± 0.5 s^-1, Km(L-Lysine) 0.0058 ± 0.0003 M